Reactions of a pathway with the enzymes measured for them (part 4 of 16)
573. NAD+ + L-Arabitol <-> NADH + H+ + L-Arabinose
   L-iditol 2-dehydrogenase (EC 1.1.1.14): Oryctolagus cuniculus; Ovis aries SORD (P07846)
   aldehyde reductase (EC 1.1.1.21): Candida intermedia
574. NAD+ + L-Arabitol <-> NADH + H+ + L-Ribulose
   L-iditol 2-dehydrogenase (EC 1.1.1.14): Ovis aries SORD (P07846)
575. NADP+ + L-Arabitol <-> H+ + NADPH + L-Arabinose
   alcohol dehydrogenase (NADP+) (EC 1.1.1.2): Mus musculus; Sus scrofa AKR1A1 (P50578)
   aldehyde reductase (EC 1.1.1.21): Candida intermedia; Oryctolagus cuniculus AKR1B1 (P15122)
   With NAD(+) or NADP(+) as acceptor (EC 1.1.1): Pyricularia oryzae; Trichoderma reesei xyl1 (Q876L8)
576. NADP+ + GDP-6-deoxy-D-talose <-> H+ + NADPH + GDP-4-dehydro-D-rhamnose
577. NAD+ + GDP-6-deoxy-D-talose <-> NADH + H+ + GDP-4-dehydro-D-rhamnose
578. S-Adenosyl-L-methionine + gamma-Tocopherol <-> S-Adenosyl-L-homocysteine + alpha-Tocopherol
579. n Glucose + (1,4-alpha-D-Glucosyl)n <-> n Maltose
580. n Glucose + Amylose <-> n Maltose
581. NAD+ + (+)-cis-3,4-Dihydrophenanthrene-3,4-diol <-> NADH + H+ + Phenanthrene-3,4-diol
582. H2O + Dolichyl diphosphate <-> Phosphate + Dolichyl phosphate
583. Holo-[acyl-carrier protein] + Di[3-deoxy-D-manno-octulosonyl]-lipid A <-> Tetradecanoyl-[acp] + Lauroyl-KDO2-lipid IV(A)
584. dTDP-D-desosamine + Narbonolide <-> dTDP + Narbomycin
585. 1,2-Propanediol <-> H2O + Propanal
586. NAD+ + 1,2-Propanediol <-> NADH + H+ + L-Lactaldehyde
587. dTDP-4-oxo-2,6-dideoxy-D-allose <-> dTDP-4-oxo-2,6-dideoxy-L-mannose
588. 2 NADPH + 7-Cyano-7-deazaguanine <-> 2 NADP+ + 7-Aminomethyl-7-deazaguanine
   preQ1 synthase (EC 1.7.1.13): Bacillus subtilis queF (O31678)
589. UDP-D-glucose + 1,2-Diacyl-3-O-(alpha-D-glucopyranosyl)-sn-glycerol <-> UDP + Glc-alpha1->2Glc-alpha1->3acyl2Gro
590. UDPglucose + 1,2-Diacyl-3-O-(alpha-D-glucopyranosyl)-sn-glycerol <-> UDP + Glc-alpha1->2Glc-alpha1->3acyl2Gro
591. NAD+ + 3-Methylbenzyl alcohol <-> NADH + H+ + 3-Methylbenzaldehyde
   aldehyde reductase (EC 1.1.1.21): Candida tenuis
592. L-Histidinol phosphate + 2-Oxoglutarate <-> L-Glutamate + 3-(Imidazol-4-yl)-2-oxopropyl phosphate
   histidinol-phosphate transaminase (EC 2.6.1.9): Thermotoga maritima hisC (Q9X0D0); Zymomonas mobilis
593. H2O + L-Histidinol phosphate <-> Phosphate + L-Histidinol
   histidinol-phosphatase (EC 3.1.3.15): Escherichia coli hisB (Q9S5G5)
   cofactors: Co2+; Mg2+; Mn2+; Zn2+
594. H2O + Cyclomaltodextrin <-> Maltodextrin
595. NAD+ + Galactitol <-> NADH + H+ + D-Tagatose
596. NADP+ + (3R)-3-Hydroxyacyl-[acyl-carrier protein] <-> H+ + NADPH + 3-Oxoacyl-[acyl-carrier protein]
597. H2O + cis-3-Chloroacrylic acid <-> 3-Oxopropanoate + HCl
   In C-halide compounds (EC 3.8.1): Coryneform bacterium cis-caaD (Q6VPE5)
598. ATP + Coenzyme A + 2,4-Dichlorobenzoate <-> Diphosphate + AMP + 2,4-Dichlorobenzoyl-CoA
599. ATP + 1-Phosphatidyl-1D-myo-inositol 5-phosphate <-> ADP + 1-Phosphatidyl-D-myo-inositol 4,5-bisphosphate
   1-phosphatidylinositol-5-phosphate 4-kinase (EC 2.7.1.149): Homo sapiens PIP4K2A (P48426), PIP4K2B (P78356)
600. L-Tartrate <-> H2O + Oxaloacetate
601. L-Tartrate <-> meso-Tartrate
602. NAD+ + L-Tartrate <-> NADH + H+ + 2-Hydroxy-3-oxosuccinate
603. D-Glucose + (R)-Prunasin <-> H2O + (R)-Amygdalin
   beta-glucosidase (EC 3.2.1.21): Arabidopsis thaliana BGLU46 (O80690); Oryza sativa BGLU7 (Q75I93)
604. H2O + (R)-Prunasin <-> D-Glucose + Mandelonitrile
   beta-glucosidase (EC 3.2.1.21): Oryza sativa BGLU7 (Q75I93)
605. NAD+ + Homoisocitrate <-> NADH + H+ + CO2 + 2-Oxoadipate
   homoisocitrate dehydrogenase (EC 1.1.1.87): Thermus thermophilus
   isocitrate dehydrogenase (NADP+) (EC 1.1.1.42): Thermus thermophilus
606. Homoisocitrate <-> H2O + But-1-ene-1,2,4-tricarboxylate
   homoaconitate hydratase (EC 4.2.1.36): Methanocaldococcus jannaschii hacA (Q58409), hacB (Q58667); Thermus thermophilus hacB (Q9ZND9), hacA (Q9ZNE0)
607. 2 H2O + Nitrile <-> NH3 + Carboxylate
608. NAD+ + L-Galactose <-> NADH + H+ + L-Galactono-1,4-lactone
   D-threo-aldose 1-dehydrogenase (EC 1.1.1.122): Sus scrofa
609. H2O + N2-Succinyl-L-glutamate <-> L-Glutamate + Succinate
610. 4-Aminobenzoate + 2-Amino-4-hydroxy-6-hydroxymethyl-7,8-dihydropteridine <-> H2O + Dihydropteroate
611. 2-Amino-4-hydroxy-6-hydroxymethyl-7,8-dihydropteridine diphosphate + 4-Aminobenzoate <-> Diphosphate + Dihydropteroate
   dihydropteroate synthase (EC 2.5.1.15): Escherichia coli folP (P0AC13); Mycobacterium leprae folP1 (P0C0X1); Mycobacterium tuberculosis folP1 (P9WND1); Pisum sativum MitHPPK/DHPS (O04862); Staphylococcus aureus; Streptococcus pneumoniae sulA (P05382); Streptococcus pyogenes folP (P0C0G0), folP (P0C0G1)
   inhibitors (-): 5,6,7,8-Tetrahydrofolate; 7,8-Dihydropteroylpentaglutamate; Aminosalicylate sodium anhydrous; Dapsone; Dihydrofolate; Sulfamethoxazole; Sulfamethoxypyridazine; Sulfanilamide; Sulfathiazole
612. S-Adenosyl-L-homocysteine + Erythromycin <-> S-Adenosyl-L-methionine + Erythromycin C
613. NAD+ + (S)-3-Hydroxydodecanoyl-CoA <-> NADH + H+ + 3-Oxododecanoyl-CoA
614. (S)-3-Hydroxydodecanoyl-CoA <-> H2O + 2-trans-Dodecenoyl-CoA
   enoyl-CoA hydratase (EC 4.2.1.17): Bos taurus ECHS1 (Q58DM8); Homo sapiens ECHS1 (P30084)
615. H2O + 5-Methylcytosine <-> Thymine + NH3
616. O2 + 2,2',3-Trihydroxydiphenylether <-> 2-Hydroxy-6-oxo-6-(2-hydroxyphenoxy)-hexa-2,4-dienoate
617. L-3-Aminobutyryl-CoA <-> NH3 + Crotonoyl-CoA
   3-aminobutyryl-CoA ammonia-lyase (EC 4.3.1.14): Fusobacterium nucleatum (subsp. nucleatum) kal (Q8RHX1)
618. Phosphate + Urate-3-ribonucleoside <-> D-Ribose 1-phosphate + Urate
619. NAD+ + alpha-Hydroxy-p-xylene <-> NADH + H+ + p-Tolualdehyde
   aldehyde reductase (EC 1.1.1.21): Candida tenuis
620. n H2O + Chitin <-> n Acetate + Chitosan
621. n H2O + Pectin <-> n Methanol + Pectate
622. S-Adenosyl-L-methionine + Caffeate <-> S-Adenosyl-L-homocysteine + Ferulate
   caffeate O-methyltransferase (EC 2.1.1.68): Clarkia breweri IEMT1 (O04385), COMT (O23760); Ocimum basilicum COMT1 (Q9XGW0); Triticum aestivum OMT2 (Q38J50)
   (iso)eugenol O-methyltransferase (EC 2.1.1.146): Clarkia breweri IEMT1 (O04385)
623. ATP + Methylphosphonate <-> Adenine + alpha-D-Ribose 1-methylphosphonate 5-triphosphate
   alpha-D-ribose 1-methylphosphonate 5-triphosphate synthase (EC 2.7.8.37): Escherichia coli phnI (P16687)
624. ATP + L-Glutamate + tRNA(Gln) <-> Diphosphate + AMP + L-Glutamyl-tRNA(Gln)
   glutamate---tRNAGln ligase (EC 6.1.1.24): Bacillus subtilis gltX (P22250)
   glutamate---tRNA ligase (EC 6.1.1.17): Thermosynechococcus elongatus
   activators (+): Regulatory factor beta
625. ATP + L-Glutamine + tRNA(Gln) <-> Diphosphate + AMP + L-Glutaminyl-tRNA(Gln)
   glutamine---tRNA ligase (EC 6.1.1.18): Escherichia coli glnS (P00962)
626. UDPgalactose + Procollagen 5-hydroxy-L-lysine <-> UDP + Procollagen 5-(D-galactosyloxy)-L-lysine
   procollagen galactosyltransferase (EC 2.4.1.50): Homo sapiens COLGALT1 (Q8NBJ5)
627. (S)-3-Hydroxydecanoyl-CoA <-> H2O + trans-Dec-2-enoyl-CoA
   enoyl-CoA hydratase (EC 4.2.1.17): Bos taurus ECHS1 (Q58DM8); Homo sapiens ECHS1 (P30084)
628. NAD+ + (S)-3-Hydroxydecanoyl-CoA <-> NADH + H+ + 3-Oxodecanoyl-CoA
   long-chain-3-hydroxyacyl-CoA dehydrogenase (EC 1.1.1.211): Homo sapiens HADHA (P40939)
   3-hydroxyacyl-CoA dehydrogenase (EC 1.1.1.35): Rattus norvegicus
629. Gibberellin A24 <-> CO2 + Gibberellin A9
   With 2-oxoglutarate as one donor, and incorporation of one atom of oxygen into each donor (EC 1.14.11): Triticum aestivum GA20ox1D (O04705)
630. H+ + NADPH + O2 + Calcidiol <-> H2O + NADP+ + Calcitriol
   calcidiol 1-monooxygenase (EC 1.14.15.18): Gallus gallus; Homo sapiens CYP27B1 (O15528); Mus musculus Cyp27b1 (O35084); Rattus norvegicus Cyp27b1 (O35132); Sus scrofa Q9XS57
   inhibitors (-): Aminoglutethimide; Ca2+; Metyrapone; Mn2+; Phosphate; Strontium; Vitamin D3
   cofactors: Ferredoxin
631. Vinylacetyl-CoA <-> Crotonoyl-CoA
632. H2O + 5-Acetamidopentanoate <-> Acetate + 5-Aminopentanoate
633. H2O + 2,6-Dihydroxypseudooxynicotine <-> 2,6-Dihydroxypyridine + 4-(Methylamino)butyrate
   2,6-dihydroxypseudooxynicotine hydrolase (EC 3.7.1.19): Arthrobacter nicotinovorans Q93NG6
634. Novobiocic acid + dTDP-L-noviose <-> dTDP + Desmethyldescarbamoylnovobiocin
   L-noviosyl transferase (EC 2.4.1.302): Streptomyces niveus novM (Q9L9F5)
635. Novobiocic acid + dTDP-5-dimethyl-L-lyxose <-> dTDP + Desmethyldescarbamoylnovobiocin
636. 2 H2O + OH- + Acceptor + Trithionate <-> Reduced acceptor + 3 HSO3-
637. Coenzyme A + 2-Methylcitrate <-> H2O + Oxaloacetate + Propanoyl-CoA
   2-methylcitrate synthase (EC 2.3.3.5): Arthrobacter sp. gltA (O34002)
   citrate (Si)-synthase (EC 2.3.3.1): Saccharomyces cerevisiae CIT3 (P43635)
638. 2-Methylcitrate <-> H2O + (Z)-But-2-ene-1,2,3-tricarboxylate
   2-methylcitrate dehydratase (EC 4.2.1.79): Escherichia coli prpD (P77243)
639. H2O + trans-3-Chloroacrylic acid <-> 3-Oxopropanoate + HCl
   In C-halide compounds (EC 3.8.1): Pseudomonas pavonaceae caaD2 (Q9EV84), caaD1 (Q9EV85)
640. 2 H+ + Tetrachloroethene <-> HCl + Trichloroethene
641. Malonyl-[acyl-carrier protein] + Decanoyl-[acp] <-> CO2 + Holo-[acyl-carrier protein] + 3-Oxododecanoyl-[acp]
   beta-ketoacyl-acyl-carrier-protein synthase I (EC 2.3.1.41): Homo sapiens OXSM (Q9NWU1)
642. NADP+ + Decanoyl-[acp] <-> H+ + NADPH + trans-Dec-2-enoyl-[acp]
643. NAD+ + Decanoyl-[acp] <-> NADH + H+ + trans-Dec-2-enoyl-[acp]
   enoyl-[acyl-carrier-protein] reductase (NADH) (EC 1.3.1.9): Spinacia oleracea
644. NAD+ + cis-4,5-Dihydroxycyclohexa-1(6),2-diene-1,2-dicarboxylate <-> NADH + H+ + 4,5-Dihydroxyphthalate
645. NAD+ + D-Malate <-> Pyruvate + NADH + H+ + CO2
   D-malate dehydrogenase (decarboxylating) (EC 1.1.1.83): Methanocaldococcus jannaschii leuB (Q58130)
646. D-Malate <-> H2O + Maleate
   maleate hydratase (EC 4.2.1.31): Methanocaldococcus jannaschii leuC (P81291), leuD (Q58673)
   homoaconitate hydratase (EC 4.2.1.36): Methanocaldococcus jannaschii
647. D-Glyceraldehyde 3-phosphate + D-Sedoheptulose 7-phosphate <-> D-Ribose 5-phosphate + D-Xylulose 5-phosphate
   transketolase (EC 2.2.1.1): Escherichia coli tktA (P27302); Homo sapiens TKT (P29401), TKTL1 (P51854); Mycobacterium tuberculosis tkt (P9WG25); Rattus norvegicus Tkt (P50137)
   inhibitors (-): D-Arabinose 5-phosphate
   cofactors: Mg2+; Thiamine diphosphate
648. D-Sedoheptulose 7-phosphate + Glyceraldehyde 3-phosphate <-> D-Ribose 5-phosphate + D-Xylulose 5-phosphate
   transketolase (EC 2.2.1.1): Escherichia coli tktA (P27302); Spinacia oleracea O20250
649. 2-Methylmalonyl-CoA <-> CO2 + Propanoyl-CoA
   carboxymethylproline synthase (EC 2.3.1.226): Erwinia carotovora carB (Q9XB60)
650. H2O + 2-Methylmalonyl-CoA <-> Coenzyme A + Methylmalonate
   (S)-methylmalonyl-CoA hydrolase (EC 3.1.2.17): Rattus norvegicus
   acyl-CoA hydrolase (EC 3.1.2.20): Homo sapiens ACOT13 (Q9NPJ3)
   inhibitors (-): Acetyl-CoA; Butanoyl-CoA; Decanoyl-CoA; Glutaryl-CoA; Heptanoyl-CoA; Hexanoyl-CoA; Malonyl-CoA; Nonanoyl-CoA; Octanoyl-CoA; Palmitoyl-CoA; Propanoyl-CoA; Succinyl-CoA; Tridecanoyl-CoA; n-Valeryl-CoA
651. Coenzyme A + Cephalosporin C <-> Acetyl-CoA + Deacetylcephalosporin C
652. Nitrate + Ferrocytochrome <-> H2O + Ferricytochrome + Nitrite
653. N-Formimino-L-aspartate <-> H2O + 4-Imidazolone-5-acetate
654. H2O + N-Formimino-L-aspartate <-> NH3 + N-Formyl-L-aspartate
655. Acetyl-CoA + Lauroyl-CoA <-> Coenzyme A + 3-Oxotetradecanoyl-CoA
656. FAD + Lauroyl-CoA <-> FADH2 + 2-trans-Dodecenoyl-CoA
   long-chain-acyl-CoA dehydrogenase (EC 1.3.8.8): Homo sapiens ACADM (P11310); Rattus norvegicus Acadm (P08503), Acadl (P15650)
   activators (+): Electron-transferring flavoprotein; Phenazine methosulfate
657. NADP+ + Lauroyl-CoA <-> H+ + NADPH + 2-trans-Dodecenoyl-CoA
   enoyl-[acyl-carrier-protein] reductase (NADPH) (EC 1.3.1.104): Homo sapiens MECR (Q9BV79)
658. NAD+ + 1,2-Dihydroxy-6-methylcyclohexa-3,5-dienecarboxylate <-> NADH + H+ + CO2 + 2,3-Dihydroxytoluene
659. UDP-L-rhamnose + Quercetin 3-O-glucoside <-> UDP + Rutin
660. 2,3-Dehydroacyl-CoA + Acylglycerol <-> Coenzyme A + 1,2-Diacyl-sn-glycerol
661. Prostaglandin B2 <-> Prostaglandin C2
662. L-Glutamate + 5-Formiminotetrahydrofolate <-> 5,6,7,8-Tetrahydrofolate + N-Formimino-L-glutamate
   glutamate formimidoyltransferase (EC 2.1.2.5): Sus scrofa
663. Glycine + 5-Formiminotetrahydrofolate <-> 5,6,7,8-Tetrahydrofolate + N-Formiminoglycine
664. 5-Formiminotetrahydrofolate <-> NH3 + 5,10-Methenyltetrahydrofolate
   formimidoyltetrahydrofolate cyclodeaminase (EC 4.3.1.4): Sus scrofa FTCD (P53603)
   activators (+): K+
   inhibitors (-): Aminopterin
665. NAD+ + Toluene-cis-dihydrodiol <-> NADH + H+ + 2,3-Dihydroxytoluene
666. ATP + D-Allose <-> ADP + D-Allose 6-phosphate
   hexokinase (EC 2.7.1.1): Rattus norvegicus Hk2 (P27881), Hk3 (P27926)
   allose kinase (EC 2.7.1.55): Escherichia coli alsK (P32718)
667. ATP + 1D-myo-Inositol 3,4,5,6-tetrakisphosphate <-> ADP + 1D-myo-Inositol 1,3,4,5,6-pentakisphosphate
   inositol-tetrakisphosphate 1-kinase (EC 2.7.1.134): Bos taurus ITPK1 (P0C0T1); Homo sapiens ITPK1 (Q13572), LAMC2 (Q13752); Rattus norvegicus
   inhibitors (-): 1D-myo-Inositol 1,3,4,5,6-pentakisphosphate; 1D-myo-Inositol 1,3,4,5-tetrakisphosphate; 1D-myo-Inositol 1,3,4,6-tetrakisphosphate; 1D-myo-Inositol 1,3,4-trisphosphate; 1D-myo-Inositol 3,5,6-trisphosphate; D-chiro-Inositol 2,3,4,5-tetrakisphosphate; D-myo-Inositol 1,4,5-trisphosphate
668. H2O + Phenylglyoxylyl-CoA <-> Coenzyme A + alpha-Oxo-benzeneacetic acid
669. (S)(+)-Allantoin <-> (R)(-)-Allantoin
670. H2O + (S)(+)-Allantoin <-> Allantoate
   allantoinase (EC 3.5.2.5): Arabidopsis thaliana; Escherichia coli allB (P77671); Glycine max
   inhibitors (-): 1,4-Dithiothreitol
   cofactors: Co2+; Ni2+; Zn2+
671. NAD+ + 3-Mercaptolactate <-> NADH + H+ + 3-Mercaptopyruvate
672. NAD+ + (R)-3-(4-Hydroxyphenyl)lactate <-> NADH + H+ + 3-(4-Hydroxyphenyl)pyruvate
673. NADP+ + (R)-3-(4-Hydroxyphenyl)lactate <-> H+ + NADPH + 3-(4-Hydroxyphenyl)pyruvate
674. 1-Methylpyrrolinium <-> Hygrine
675. trans-L-3-Hydroxyproline <-> H2O + delta1-Pyrroline 2-carboxylate
   trans-L-3-hydroxyproline dehydratase (EC 4.2.1.77): Agrobacterium tumefaciens Atu4684 (A9CH01); Agrobacterium vitis Avi_7022 (B9K4G4); Bacillus thuringiensis prdF (Q6HMS9); Brucella suis biovar 1 BR0337 (Q8G2I3); Burkholderia ambifaria Bamb_3769 (Q0B950); Burkholderia thailandensis BTH_II2067 (Q2T3J4); Labrenzia aggregata SIAM614_28502 (A0NXQ9); Rhizobium meliloti RB0260 (Q92WR9); Shewanella pealeana Spea_1705 (A8H392); Shewanella woodyi Swoo_2821 (B1KJ76)
676. D-Glucose + Ubiquinone <-> D-Glucono-1,5-lactone + Ubiquinol
677. Succinate + Ubiquinone <-> Fumarate + Ubiquinol
   succinate dehydrogenase (ubiquinone) (EC 1.3.5.1): Escherichia coli Q1REK2
   inhibitors (-): Malonate; Oxaloacetate
678. 1,2-Diacyl-sn-glycerol + Phospholipid <-> Triacylglycerol + Lysophospholipid
679. H2O + 1,2-Dichloroethane <-> HCl + 2-Chloroethanol
680. (6R)-6-(L-erythro-1,2-Dihydroxypropyl)-5,6,7,8-tetrahydro-4a-hydroxypterin <-> H2O + (6R)-6-(L-erythro-1,2-Dihydroxypropyl)-7,8-dihydro-6H-pterin
681. H+ + NADPH + O2 + Kaur-16-en-18-oic acid <-> H2O + NADP+ + ent-7alpha-Hydroxykaur-16-en-19-oic acid
682. 2 NADP+ + Coenzyme A + (R)-Mevalonate <-> 2 H+ + 2 NADPH + 3-Hydroxy-3-methylglutaryl-CoA
   hydroxymethylglutaryl-CoA reductase (NADPH) (EC 1.1.1.34): Arachis hypogaea; Enterococcus faecalis EF_1364 (Q835L3), mvaE (Q9FD70); Homo sapiens HMGCR (P04035); Mesocricetus auratus; Mus musculus Hmgcr (Q01237); Trypanosoma cruzi
   inhibitors (-): Fluvastatin
683. ATP + (R)-Mevalonate <-> ADP + (R)-5-Phosphomevalonate
   mevalonate kinase (EC 2.7.1.36): Arachis hypogaea; Enterococcus faecalis mvk (Q837D9), mvaK1 (Q9FD69)
   cofactors: Mg2+
684. S-Adenosyl-L-homocysteine + Erythromycin B <-> S-Adenosyl-L-methionine + Erythromycin D
685. 3,5-Diiodo-L-tyrosine + HI <-> 3-Iodo-L-tyrosine + Iodine
686. 3-Iodo-L-tyrosine + HI <-> L-Tyrosine + Iodine
687. H2O2 + 3,5-Diiodo-L-tyrosine + 3-Iodo-L-tyrosine <-> 2 H2O + 2-Aminoacrylate + Triiodothyronine
688. H2O2 + 2 3,5-Diiodo-L-tyrosine <-> 2 H2O + L-Thyroxine + 2-Aminoacrylate
689. NADP+ + dTDP-D-fucose <-> H+ + NADPH + 4,6-Dideoxy-4-oxo-dTDP-D-glucose
690. 2 H+ + Siroheme <-> Fe2+ + Sirohydrochlorin
691. 2,5,7,4'-Tetrahydroxyisoflavanone <-> H2O + Genistein
   2-hydroxyisoflavanone dehydratase (EC 4.2.1.105): Glycine max HIDH (Q5NUF3); Glycyrrhiza echinata
692. NADP+ + Gulonate <-> H+ + NADPH + Glucuronate
   aldehyde reductase (EC 1.1.1.21): Homo sapiens AKR1B10 (O60218), AKR1B1 (P15121)
693. H2O + Oxidized dithiothreitol + Phylloquinone <-> 1,4-Dithiothreitol + Vitamin K epoxide
694. ATP + Cob(I)yrinate a,c diamide <-> Triphosphate + Adenosyl cobyrinate a,c diamide
695. Phosphate + N-Acetylneuraminate 9-phosphate <-> Phosphoenolpyruvate + H2O + N-Acetyl-D-mannosamine 6-phosphate
   N-acylneuraminate-9-phosphate synthase (EC 2.5.1.57): Rattus norvegicus
   cofactors: Mg2+
696. H2O + N-Acetylneuraminate 9-phosphate <-> Phosphate + N-Acetylneuraminate
   N-acylneuraminate-9-phosphatase (EC 3.1.3.29): Homo sapiens NANP (Q8TBE9); Rattus norvegicus Nanp (Q5M969)
   inhibitors (-): Ca2+; Vanadate
697. trans-Aconitate <-> cis-Aconitate
   aconitate Delta-isomerase (EC 5.3.3.7): Pseudomonas sp. ais (A0A0A1H8I4)
698. Carboxyspermidine <-> CO2 + Spermidine
   carboxynorspermidine decarboxylase (EC 4.1.1.96): Vibrio vulnificus nspC (Q8D8D2)
   cofactors: Pyridoxal phosphate
699. Dihydrogen carbonate <-> H2O + CO2
   carbonate dehydratase (EC 4.2.1.1): Arabidopsis thaliana; Candida albicans NCE103 (Q5AJ71); Cryptococcus neoformans CAN2 (Q3I4V7); Homo sapiens CA1 (P00915), CA2 (P00918), CA4 (P22748), CA5A (P35218), CA7 (P43166), CA13 (Q8N1Q1), CA14 (Q9ULX7); Mus musculus Ca15 (Q99N23); Spinacia oleracea P16016
   activators (+): 2-(2-Aminoethyl)pyridine; 2-Aminomethylpyridine; 4-(2-Aminoethyl)morpholine; D-Dopa; D-Histidine; D-Phenylalanine; D-Tryptophan; Dopamine; Histamine; Imidazole; L-Adrenaline; L-Dopa; L-Histidine; L-Phenylalanine; L-Tryptophan; L-Tyrosine; N-(2-Aminoethyl)piperazine; Serotonin; p-Aminophenylalanine
   inhibitors (-): Acetazolamide; Azide; Cl-; Co2+; Ethylsulfonamide; Methylsulfonamide; N-Hexylsulfonamide; Nitrate; Sulfate; Thiocyanate; Zn2+
   cofactors: Zn2+
700. Phytyl diphosphate + Chlorophyllide a <-> Diphosphate + Chlorophyll a
701. 2 Reduced glutathione + Homocystine <-> Oxidized glutathione + 2 Homocysteine
702. 4-Hydroxybenzoate + n Polyisopentenylpyrophosphate <-> n Diphosphate + 4-Hydroxy-3-polyprenylbenzoate
703. NAD+ + Fluoren-9-ol <-> NADH + H+ + Fluoren-9-one
704. NADP+ + Fluoren-9-ol <-> H+ + NADPH + Fluoren-9-one
705. D-Glucosamine 1-phosphate <-> D-Glucosamine 6-phosphate
   phosphoglucosamine mutase (EC 5.4.2.10): Escherichia coli glmM (P31120)
   cofactors: Glucosamine 1,6-diphosphate
706. NAD+ + 3-(4-Hydroxyphenyl)lactate <-> NADH + H+ + 3-(4-Hydroxyphenyl)pyruvate
   diiodophenylpyruvate reductase (EC 1.1.1.96): Bos taurus
   malate dehydrogenase (EC 1.1.1.37): Trypanosoma cruzi
707. 5-Aminopentanoate + Lipoate <-> D-Proline + Dihydrolipoate
708. NAD+ + cis-1,2-Dihydro-3-ethylcatechol <-> NADH + H+ + 3-Ethylcatechol
709. H2O + 2',3'-Cyclic GMP <-> Guanosine 3'-phosphate
   2',3'-cyclic-nucleotide 2'-phosphodiesterase (EC 3.1.4.16): Staphylococcus aureus
710. L-Dopachrome <-> 5,6-Dihydroxyindole-2-carboxylate
711. L-Dopachrome <-> CO2 + 5,6-Dihydroxyindole
712. L-Dopa + L-Dopachrome <-> Dopaquinone + 2-Carboxy-2,3-dihydro-5,6-dihydroxyindole
713. NAD+ + (S)-3-Sulfolactate <-> NADH + H+ + 3-Sulfopyruvate
   (R)-2-hydroxyacid dehydrogenase (EC 1.1.1.272): Methanocaldococcus jannaschii comC (Q58820), mdh (Q60176); Methanothermus fervidus mdh (P16142)
714. NAD+ + Benzyl alcohol <-> NADH + H+ + Benzaldehyde
   alcohol dehydrogenase (EC 1.1.1.1): Brevibacterium sp.; Coturnix coturnix japonica ADH1 (P19631); Homo sapiens ADH1B (P00325), ADH1C (P00326), ADH1A (P07327), ADH4 (P08319), ADH5 (P11766); Macaca mulatta ADH1A (P28469); Rattus norvegicus Adh1 (P06757), Adh5 (P12711); Sulfolobus solfataricus adh (P39462)
   aryl-alcohol dehydrogenase (EC 1.1.1.90): Lactobacillus plantarum lp_3054 (F9USH4)
   cofactors: Zn2+
715. Isonocardicin A <-> Nocardicin A
716. O2 + Reduced adrenal ferredoxin + Corticosterone <-> H2O + Oxidized adrenal ferredoxin + 18-Hydroxycorticosterone
717. ATP + NH4+ + Deamino-NAD+ <-> NAD+ + H+ + Diphosphate + AMP
   NAD+ synthase (EC 6.3.1.5): Bacillus subtilis nadE (P08164)
   NAD+ synthase (glutamine-hydrolysing) (EC 6.3.5.1): Homo sapiens NADSYN1 (Q6IA69)
718. ATP + Coenzyme A + Chenodeoxycholate <-> Diphosphate + AMP + Chenodeoxycholoyl-CoA
719. 1-(2-Carboxyphenylamino)-1-deoxy-D-ribulose 5-phosphate <-> H2O + CO2 + (3-Indolyl)-glycerol phosphate
   indole-3-glycerol-phosphate synthase (EC 4.1.1.48): Bacillus subtilis trpC (P03964); Escherichia coli trpC (P00909); Mycobacterium tuberculosis trpC (P9WFX7); Pseudomonas aeruginosa trpC (P20577); Pyrococcus furiosus; Saccharomyces cerevisiae TRP2 (P00899), TRP3 (P00937); Sulfolobus solfataricus trpC (Q06121); Thermotoga maritima trpC (Q56319)
   inhibitors (-): 1-[(2-Carboxyphenyl)amino]-1-deoxy-5-O-phosphono-D-ribitol; Phosphate
720. Pyruvate + H2O + Ferricytochrome b1 <-> CO2 + Acetate + Ferrocytochrome b1
721. Ureidoglycolate <-> Urea + Glyoxylate
   allantoicase (EC 3.5.3.4): Chlamydomonas reinhardtii EZY3 (P82678)
   inhibitors (-): Allantoate; NH4+
722. D-Galactarate <-> H2O + 5-Dehydro-4-deoxy-D-glucarate
   galactarate dehydratase (EC 4.2.1.42): Escherichia coli garD (P39829)
723. H2O + P1,P4-Bis(5'-uridyl) tetraphosphate <-> UTP + UMP
724. S-Adenosyl-L-methionine + Premithramycin A3' <-> H+ + S-Adenosyl-L-homocysteine + Premithramycin A3
   Methyltransferases (EC 2.1.1): Streptomyces argillaceus mtmMII (Q194P8)
725. NAD+ + 2 Cob(I)alamin <-> NADH + H+ + 2 Cob(II)alamin
726. H2O + D-myo-Inositol 1,3-bisphosphate <-> Phosphate + 1D-myo-Inositol 1-phosphate
   phosphatidylinositol-3-phosphatase (EC 3.1.3.64): Rattus norvegicus
727. NAD+ + 1-Propanol <-> NADH + H+ + Propanal
   alcohol dehydrogenase (EC 1.1.1.1): Desulfovibrio gigas Q9R593; Equus caballus P00327; Homo sapiens ADH1B (P00325), ADH1C (P00326); Macaca mulatta ADH1A (P28469); Moraxella sp. P81786; Sulfolobus solfataricus adh (P39462)
   aldehyde reductase (EC 1.1.1.21): Candida intermedia; Candida tenuis
   alcohol dehydrogenase (NADP+) (EC 1.1.1.2): Saccharomyces cerevisiae
   3(or 17)beta-hydroxysteroid dehydrogenase (EC 1.1.1.51): Homo sapiens HSD17B10 (Q99714)
   aldehyde dehydrogenase (NAD+) (EC 1.2.1.3): Equus caballus
728. ATP + D-Alanine + Poly(ribitol phosphate) <-> Diphosphate + AMP + O-D-Alanyl-poly(ribitol phosphate)
729. S-Adenosyl-L-methionine + Selenomethionine <-> S-Adenosyl-L-homocysteine + Se-Methyl-L-selenomethionine
730. H2O + Selenomethionine <-> NH3 + 2-Oxobutyrate + Methaneselenol
731. ATP + Selenomethionine + tRNA(Met) <-> Diphosphate + AMP + Selenomethionyl-tRNA(Met)
732. H2O + n Poly(ethylene terephthalate) <-> n-1 Poly(ethylene terephthalate) + Mono(2-hydroxyethyl) terephthalate
733. Reduced glutathione + RX <-> HX + R-S-Glutathione
   glutathione transferase (EC 2.5.1.18): Glycine max HSP26-A (P32110); Homo sapiens GSTA1 (P08263); Saccharomyces cerevisiae GTO1 (P48239), GTO3 (Q04806); Zea mays GST1 (P12653)
   tRNA dimethylallyltransferase (EC 2.5.1.75): Saccharomyces cerevisiae ECM4 (P36156)
   inhibitors (-): 2,4-Dichlorophenoxyacetate; 2-Naphthoxyacetic acid; CB3GA; Gibberellin A3; Indolebutyric acid; Kinetin; Luteolin; VBAR
734. ATP + Sedoheptulose <-> ADP + Sedoheptulose 7-phosphate
   sedoheptulokinase (EC 2.7.1.14): Mus musculus Shpk (Q9D5J6)
735. NADP+ + 1-Alkyl-sn-glycero-3-phosphate <-> H+ + NADPH + O-Alkylglycerone phosphate
736. Cobalt-precorrin 8 <-> Cobyrinate
737. S-Adenosyl-L-methionine + 7-Methylxanthine <-> S-Adenosyl-L-homocysteine + Theobromine
   caffeine synthase (EC 2.1.1.160): Camellia sinensis TCS1 (Q9FZN8); Coffea arabica
   theobromine synthase (EC 2.1.1.159): Coffea arabica MXMT1 (Q9AVJ9)
   Methyltransferases (EC 2.1.1): Camellia assamica TCS (A0A6C0WW36)
738. O2 + beta-Carotene <-> 2 all-trans-Retinal
   beta-carotene 15,15'-monooxygenase (EC 1.13.11.63): Homo sapiens BCO1 (Q9HAY6); Mus musculus Bco1 (Q9JJS6)
739. L-2-Aminoadipate adenylate + Holo-Lys2 <-> AMP + alpha-Aminoadipoyl-S-acyl enzyme
740. O2 + 2,5-Dihydroxypyridine <-> H+ + N-Formylmaleamate
   2,5-dihydroxypyridine 5,6-dioxygenase (EC 1.13.11.9): Pseudomonas putida
741. (2S)-Lactyl-2-diphospho-5'-guanosine + 7,8-Didemethyl-8-hydroxy-5-deazariboflavin <-> GMP + Coenzyme F420-0
   2-phospho-L-lactate transferase (EC 2.7.8.28): Methanocaldococcus jannaschii cofD (Q58653)
   cofactors: Mg2+
742. O2 + 2,2',3-Trihydroxybiphenyl <-> 2-Hydroxy-6-oxo-6-(2-hydroxyphenyl)-hexa-2,4-dienoate
743. Tetracenomycin F2 <-> Tetracenomycin F1
744. 4-Hydroxy-4-methyl-2-oxoglutarate <-> 2 Pyruvate
   4-hydroxy-4-methyl-2-oxoglutarate aldolase (EC 4.1.3.17): Pseudomonas putida Pput_1361 (A5W059)
   inhibitors (-): Oxalate
   cofactors: Mg2+; Mn2+
745. ATP + Coenzyme A + Pimelate <-> Diphosphate + AMP + 6-Carboxyhexanoyl-CoA
746. Zymosterol <-> 5alpha-Cholesta-7,24-dien-3beta-ol
   cholestenol Delta-isomerase (EC 5.3.3.5): Homo sapiens; Rattus norvegicus Ebp (Q9JJ46)
   inhibitors (-): Hg2+
747. S-Adenosyl-L-methionine + Zymosterol <-> S-Adenosyl-L-homocysteine + 24-Methylene-5alpha-cholest-8-en-3beta-ol
   sterol 24-C-methyltransferase (EC 2.1.1.41): Glycine max Q43445; Saccharomyces cerevisiae ERG6 (P25087)
748. 2-Chloro-3-oxoadipate <-> Succinate + Chloroacetic acid
749. 2-Phosphoglycerate <-> Glycerate 3-phosphate
   phosphoglycerate mutase (2,3-diphosphoglycerate-dependent) (EC 5.4.2.11): Amycolatopsis methanolica A0A076MNR5; Equus caballus; Gallus gallus PGAM1 (Q5ZLN1); Homo sapiens PGAM1 (P18669); Rattus norvegicus Pgam2 (P16290); Saccharomyces cerevisiae GPM1 (P00950); Sus scrofa
   phosphoglycerate mutase (2,3-diphosphoglycerate-independent) (EC 5.4.2.12): Entamoeba histolytica
   activators (+): 2,3-Bisphospho-D-glycerate; 2,3-Bisphosphoglycerate; ADP; Mg2+
   inhibitors (-): 2,3-Bisphosphoglycerate; 2-Phosphoglycolate; KCl; Phosphate
   cofactors: 2,3-Bisphosphoglycerate
750. H2O + O2 + S-Sulfanylglutathione <-> 2 H+ + Reduced glutathione + Sulfite
   sulfur dioxygenase (EC 1.13.11.18): Homo sapiens
751. NAD+ + D-chiro-Inositol <-> NADH + H+ + 2D-2,3,5/4,6-Pentahydroxycyclohexanone
   D-chiro-inositol 1-dehydrogenase (EC 1.1.1.369): Bacillus subtilis iolG (P26935)
752. H2O + Atrazine <-> HCl + Hydroxyatrazine
753. 3-Hydroxyisovaleryl-CoA <-> H2O + 3-Methylcrotonyl-CoA
   enoyl-CoA hydratase (EC 4.2.1.17): Homo sapiens ECHS1 (P30084)
754. H2O + D-Gal alpha 1->6D-Gal alpha 1->6D-Glucose <-> D-Galactose + Melibiose
755. NAD+ + H2O + 3,4-Dihydroxyphenylglycolaldehyde <-> NADH + H+ + 3,4-Dihydroxyphenylglycolate
   aldehyde dehydrogenase (NAD+) (EC 1.2.1.3): Homo sapiens ALDH2 (P05091), ADH1A (P07327)
756. UDP + Linamarin <-> UDP-D-glucose + Acetone cyanohydrin
757. UDP + Linamarin <-> UDPglucose + Acetone cyanohydrin
758. NAD+ + 5,6-Dihydrothymine <-> NADH + H+ + Thymine
   dihydropyrimidine dehydrogenase (NAD+) (EC 1.3.1.1): Escherichia coli preA (P25889), preT (P76440); Rattus norvegicus
759. NADP+ + 5,6-Dihydrothymine <-> H+ + Thymine + NADPH
   dihydropyrimidine dehydrogenase (NADP+) (EC 1.3.1.2): Rattus norvegicus Dpyd (O89000)
   cofactors: FAD; Fe2+
760. H2O + 5,6-Dihydrothymine <-> 3-Ureidoisobutyrate
   dihydropyrimidinase (EC 3.5.2.2): Rattus norvegicus; Saccharomyces kluyveri PYD2 (Q9P903)
761. H+ + NADPH + O2 + Dihydrosanguinarine <-> H2O + NADP+ + 10-Hydroxydihydrosanguinarine
762. ATP + Pseudouridine <-> ADP + Pseudouridine 5'-phosphate
   pseudouridine kinase (EC 2.7.1.83): Escherichia coli psuK (P30235)
   cofactors: Mg2+
763. H2O + N1-(5-Phospho-D-ribosyl)-AMP <-> 5-(5-Phospho-D-ribosylaminoformimino)-1-(5-phosphoribosyl)-imidazole-4-carboxamide
764. dTDP-4-amino-4,6-dideoxy-D-galactose + 2-Oxoglutarate <-> L-Glutamate + dTDP-4-dehydro-6-deoxy-D-galactose
765. 2,3-Dihydroxy-3-methylbutanoate <-> H2O + alpha-Ketovaline
   dihydroxy-acid dehydratase (EC 4.2.1.9): Spinacia oleracea
766. S-Adenosyl-L-methionine + 6-Demethylsterigmatocystin <-> S-Adenosyl-L-homocysteine + Sterigmatocystin
767. NAD+ + 3-(3,4-Dihydroxyphenyl)lactate <-> NADH + H+ + 3-(3,4-Dihydroxyphenyl)pyruvate
768. Caffeoyl-CoA + 3-(3,4-Dihydroxyphenyl)lactate <-> Coenzyme A + Rosmarinate
769. NAD+ + cis-2,3-Dihydroxy-2,3-dihydro-p-cumate <-> NADH + H+ + 2,3-Dihydroxy-p-cumate
770. (S)-DNPA <-> 5-Deoxodihydrokalafungin
771. NAD+ + cis-3-(Carboxy-ethyl)-3,5-cyclo-hexadiene-1,2-diol <-> NADH + H+ + 3-(2,3-Dihydroxyphenyl)propanoate
772. Cytochrome c <-> Heme + Apocytochrome c
773. NADPH + O2 + 9-cis-Retinoic acid <-> H+ + H2O + NADP+ + 9-cis-4-Hydroxyretinoic acid
   With NADH or NADPH as one donor, and incorporation of one atom of oxygen (EC 1.14.13): Homo sapiens CYP26A1 (O43174), CYP26B1 (Q9NR63)
   inhibitors (-): Am 580; Arotinoid acid; BMS753; BMS961; Tamibarotene; Tazarotenic acid
774. HCl + 1,2,4-Trichlorobenzene <-> 1,3,4,6-Tetrachloro-1,4-cyclohexadiene
775. L-Cysteine + O2 + Hercynine <-> H2O + S-(Hercyn-2-yl)-L-cysteine S-oxide
   hercynylcysteine S-oxide synthase (EC 1.14.99.51): Neurospora crassa egt-1 (Q7RX33)
   cofactors: Fe2+
776. NAD+ + Pregnanediol <-> NADH + H+ + 3alpha-Hydroxy-5beta-pregnane-20-one
777. H2O + Dihydroneopterin triphosphate <-> Diphosphate + Dihydroneopterin phosphate
   In phosphorous-containing anhydrides (EC 3.6.1): Arabidopsis thaliana NUDT1 (Q9CA40); Lactococcus lactis subsp. cremoris folQ (D8KIT5)
   cofactors: Mg2+
778. S-Adenosyl-L-methionine + 24-Methylene lophenol <-> S-Adenosyl-L-homocysteine + 24-Ethylidene lophenol
   sterol 24-C-methyltransferase (EC 2.1.1.41): Glycine max Q43445
   inhibitors (-): Sitosterol
779. H2O + 3-Hydroxykynurenine <-> L-Alanine + 3-Hydroxyanthranilate
   kynureninase (EC 3.7.1.3): Homo sapiens KYNU (Q16719); Rattus norvegicus Kynu (P70712)
   inhibitors (-): 3,7-Dihydroxydesaminokynurenine; D-Kynurenine; L-Kynurenine
   cofactors: Pyridoxal phosphate
780. H2O + S-Lactoylglutathione <-> Reduced glutathione + Lactate
   S-formylglutathione hydrolase (EC 3.1.2.12): Escherichia coli yeiG (P33018), frmB (P51025)
   hydroxyacylglutathione hydrolase (EC 3.1.2.6): Rattus norvegicus; Saccharomyces cerevisiae GLO2 (Q05584), GLO4 (Q12320); Salmonella typhimurium
781. dTDP-L-olivose + Oleandolide <-> dTDP + L-Olivosyl-oleandolide
782. H2O + epsilon-Caprolactam <-> 6-Aminohexanoate
783. 3,4-Dihydroxyphthalate <-> CO2 + 3,4-Dihydroxybenzoate
784. H2O + Maltose 6'-phosphate <-> D-Glucose 6-phosphate + D-Glucose
   maltose-6'-phosphate glucosidase (EC 3.2.1.122): Bacillus subtilis glvA (P54716); Clostridium acetobutylicum malH (Q97LM4); Fusobacterium mortiferum malH (O06901); Klebsiella pneumoniae
   activators (+): 1,4-Dithiothreitol
   cofactors: Mn2+; NAD+
785. CDPethanolamine + 1-Alkyl-2-acylglycerol <-> CMP + 1-Alkyl-2-acylglycerophosphoethanolamine
786. H2O + Mannitol 1-phosphate <-> Phosphate + Mannitol
   sugar-phosphatase (EC 3.1.3.23): Lactococcus lactis subsp. lactis
   activators (+): H15A HPr; H15E HPr; H15ES46D HPr; HPr S46A; HPr S46D; HPr(Ser-P); Phosphocarrier protein HPr; S46A HPr; S46D HPr; S46T HPr; S46Y HPr
787. Glucose 1-phosphate <-> Glucose 6-phosphate
   phosphoglucomutase (EC 5.4.2.2): Homo sapiens PGM1 (P36871), PGM2L1 (Q6PCE3), PGM2 (Q96G03); Saccharomyces cerevisiae; Triticum aestivum PGM (Q8VX48)
   activators (+): Glucose 1,6-bisphosphate
   inhibitors (-): 2,3-Bisphosphoglycerate; Fructose bisphosphate; Fructose-1,6-bisphosphatase
   cofactors: Glucose 1,6-bisphosphate; Mg2+
788. dTDP-L-dihydrostreptose + Streptidine 6-phosphate <-> dTDP + O-1,4-alpha-L-Dihydrostreptosyl-streptidine 6-phosphate
789. H2O + N,N-Dimethylformamide <-> Formate + Dimethylamine
790. Coenzyme M 7-mercaptoheptanoylthreonine-phosphate heterodisulfide + Dihydromethanophenazine <-> N-(7-Mercaptoheptanoyl)threonine O3-phosphate + 2-Mercaptoethanesulfonate + Methanophenazine
791. O2 + 2-Oxoglutarate + L-Hyoscyamine <-> CO2 + Succinate + (6S)-Hydroxyhyoscyamine
   hyoscyamine (6S)-dioxygenase (EC 1.14.11.11): Anisodus tanguticus; Hyoscyamus niger H6H (P24397)
   activators (+): Catalase; L-Ascorbate
   inhibitors (-): 3,4-Dihydroxybenzoate; Pyridine 2,4-dicarboxylate
   cofactors: Fe2+
792. H2O + P1,P4-Bis(5'-guanosyl) tetraphosphate <-> GTP + GMP
   bis(5'-nucleosyl)-tetraphosphatase (asymmetrical) (EC 3.6.1.17): Artemia salina
793. O2 + delta(L-2-Aminoadipyl)-L-cysteinyl-D-valine <-> 2 H2O + Isopenicillin N
   isopenicillin-N synthase (EC 1.21.3.1): Cephalosporium acremonium
794. S,S-Dimethyl-beta-propiothetin <-> Acrylate + Dimethyl sulfide
795. O2 + 2'-Aminobiphenyl-2,3-diol <-> 2-Hydroxy-6-oxo-(2'-aminophenyl)-hexa-2,4-dienoate
796. H2O + Chitobiose <-> 2 N-Acetyl-D-glucosamine
   chitinase (EC 3.2.1.14): Serratia marcescens chiA (P07254), chiB (P11797)
797. NAD+ + cis-2,3-Dihydro-2,3-dihydroxy-4'-chlorobiphenyl <-> NADH + H+ + 2,3-Dihydroxy-4'-chlorobiphenyl
798. NAD+ + cis-1,2-Dihydronaphthalene-1,2-diol <-> NADH + H+ + Naphthalene-1,2-diol
799. Carbamoyl phosphate + Oxamate <-> Phosphate + Oxalureate
800. L-Glutamate + dTDP-3-oxo-4,6-dideoxy-D-glucose <-> dTDP-3-amino-3,4,6-trideoxy-D-glucose + 2-Oxoglutarate
801. Biotinyl-5'-AMP + Apo-[carboxylase] <-> AMP + Holo-[carboxylase]
802. NAD+ + H2O + Nitrite <-> NADH + H+ + Nitrate
803. H2O + 2 Oxidized ferredoxin + Nitrite <-> 2 Reduced ferredoxin + Nitrate
804. H2O + NADP+ + Nitrite <-> H+ + NADPH + Nitrate
805. Glutaryl-CoA + Acceptor <-> CO2 + Crotonoyl-CoA + Reduced acceptor
   glutaryl-CoA dehydrogenase (EC 1.3.8.6): Homo sapiens GCDH (Q92947)
806. H2O + 2-Phenylethylamine + Acceptor <-> NH3 + Phenylacetaldehyde + Reduced acceptor
   methylamine dehydrogenase (amicyanin) (EC 1.4.9.1): Paracoccus denitrificans Q8VUS7, qhnDH (Q8VUS8), Q8VUT0
807. H2O + Acceptor + Nitrogen <-> Nitrous oxide + Reduced acceptor
808. H2O + Methylamine + Acceptor <-> NH3 + Formaldehyde + Reduced acceptor
   methylamine dehydrogenase (amicyanin) (EC 1.4.9.1): Paracoccus denitrificans mauA (P22619), mauB (P29894), Q8VUS7, qhnDH (Q8VUS8), Q8VUT0; Pseudomonas reinekei
   inhibitors (-): Cuprizone; Isoniazid; Quinacrine; Semicarbazide; p-Chloromercuribenzoate
   cofactors: 2,6-Dichloroindophenol; Cytochrome c; Hexacyanoferrate(III); O2
809. L-Proline + Acceptor <-> Reduced acceptor + (S)-1-Pyrroline-5-carboxylate
810. Acceptor + Desmosterol <-> Reduced acceptor + 7-Dehydrodesmosterol
811. Acceptor + Thromboxane B2 <-> Reduced acceptor + 11-Dehydro-thromboxane B2
812. H2O + Thymine + Acceptor <-> 5-Methylbarbiturate + Reduced acceptor
813. H2O + D-Phenylalanine + Acceptor <-> NH3 + Phenylpyruvate + Reduced acceptor
814. H2O + Sarcosine + Acceptor <-> Glycine + Formaldehyde + Reduced acceptor
815. H2O + Acceptor + Spermidine <-> 4-Aminobutanal + Reduced acceptor + 1,3-Diaminopropane
   methylamine dehydrogenase (amicyanin) (EC 1.4.9.1): Paracoccus denitrificans mauA (P22619), mauB (P29894)
816. Monodehydroascorbate + Acceptor <-> Reduced acceptor + L-Dehydroascorbate
817. Acceptor + 6-Keto-prostaglandin F1alpha <-> Reduced acceptor + 6-Keto-prostaglandin E1
818. H2O + Acceptor + N,N-Dimethylglycine <-> Formaldehyde + Sarcosine + Reduced acceptor
819. H2O + Uracil + Acceptor <-> Barbiturate + Reduced acceptor
820. Glutaryl-CoA + Acceptor <-> Reduced acceptor + Glutaconyl-1-CoA
821. D-Lactate + Acceptor <-> Pyruvate + Reduced acceptor
   Acting on the CH-OH group of donors (EC 1.1): Lactobacillus brevis; Lactobacillus plantarum; Leuconostoc mesenteroides
822. Acceptor + 5beta-Pregnane-3,20-dione <-> Reduced acceptor + Progesterone
823. Glycolate + Acceptor <-> Glyoxylate + Reduced acceptor
   (S)-2-hydroxy-acid oxidase (EC 1.1.3.15): Homo sapiens
824. H2O + N-Methyl-L-glutamate + Acceptor <-> L-Glutamate + Formaldehyde + Reduced acceptor
825. Acceptor + Coproporphyrinogen I <-> 6 H+ + Reduced acceptor + Coproporphyrin I
826. 3 H2O + Hydrogen sulfide + Acceptor <-> Sulfite + Reduced acceptor
827. Glycine + 2 Acceptor <-> CO2 + Cyanide + 2 Reduced acceptor
828. D-Glucose + Acceptor <-> D-Glucono-1,5-lactone + Reduced acceptor
829. H2O + Acceptor + 2-Furoyl-CoA <-> Reduced acceptor + S-(5-Hydroxy-2-furoyl)-CoA
830. Acceptor + Cyclohexane-1-carboxyl-CoA <-> Reduced acceptor + Cyclohex-1-ene-1-carboxyl-CoA
831. O2 + Catechol <-> cis,cis-Muconate
   catechol 1,2-dioxygenase (EC 1.13.11.1): Candida albicans HQD2 (P86029)
832. O2 + Catechol <-> 2-Hydroxymuconate semialdehyde
   catechol 2,3-dioxygenase (EC 1.13.11.2): Pseudomonas stutzeri cdo (Q8KLV4); Rhodococcus sp.
   biphenyl-2,3-diol 1,2-dioxygenase (EC 1.13.11.39): Burkholderia xenovorans LB400 bphC (P47228)

Pathway: Metabolic pathways (SABIO-RK).